BMY 7378
Canis lupus familiaris, Comparative Toxicogenomics Database, MeSH C053428

Interactions in context:
- BMY 7378 binds to and results in decreased activity of ADRA1D protein (PMID 19371927)
- BMY 7378 inhibits the reaction [Phenylephrine binds to and results in increased activity of ADRA1D protein] (PMID 19371927)
